enabled by rpl10a Drer
Organism: Danio rerio
Type: Gene Ontology causal activity model

Activities:
1. activity of rpl10a [mutant phenotype: PMID 31792295]
   is causally upstream of or within chordate embryonic development [mutant phenotype: PMID 31792295]

2. activity of rpl10a [mutant phenotype: PMID 31792295]
   is causally upstream of or within hemoglobin biosynthetic process [mutant phenotype: PMID 31792295]

Gene products: rpl10a